One subsystem of Haiman2020 - Full Kinase Regulatory Model of Erythrocyte Glycolysis (BioModels MODEL2012150001), a genome-scale metabolic model of an unnamed organism: 1 reaction.

1. hex1_G-_23dpg binding
   2,3-Disphospho-D-glycerate + HEX1-glc__D complex ⇌ HEX1-glc__D-_23dpg complex  (cytosol)

Subsystem: HEX1 competitive inhibition